Il12rb1: innate immunity interactions
Curated in InnateDB. Organism: Mus musculus.

Batf physically associates with Il12rb1 promoter (physical association; Il12rb1 DNA). chromatin immunoprecipitation array, T cell, spleen, PMID 22983707
Irf4 physically associates with Il12rb1 promoter (physical association; Il12rb1 DNA). chromatin immunoprecipitation array, T cell, spleen, PMID 22983707